L-glutamate degradation II

Organism: Escherichia coli K-12 MG1655
Source: EcoCyc 27.1

Reactions in order:
1. oxaloacetate + L-glutamate <=> L-aspartate + 2-oxoglutarate (EC 2.6.1.1; ASPAMINOTRANS-RXN)
   enzyme: aspartate transaminase, encoded by aspC (b0928); cofactors: pyridoxal 5'-phosphate; inhibited by maleate (competitive), 2-methylaspartate (allosteric), (S)-4-amino-4,5-dihydro-2-thiophenecarboxylate; evidence: experimental, PMID 11736651, 352693
2. L-aspartate <=> ammonium + fumarate (EC 4.3.1.1; ASPARTASE-RXN)
   enzyme: aspartate ammonia-lyase, encoded by aspA (b4139); cofactors: Mg2+; activated by nitrogen regulatory protein PII-1, L-aspartate, 2-methylaspartate, D-aspartate; inhibited by diethylpyrocarbonate, (R)-malate (competitive), O-phospho-D-serine (competitive), 5,5'-dithio-bis-2-nitrobenzoate, p-hydroxymercuribenzoate, S-2,3-dicarboxyaziridine, 2-amino-3-phosphonopropanoate (competitive), L-aspartate-semialdehyde, 1-propanol, diphosphate, EDTA, citrate; Km hydroxylamine 5000 µM, fumarate 2000 µM, L-aspartate 1800 µM, L-aspartate 4300 µM, L-aspartate 2100 µM, L-aspartate 1000 µM, L-aspartate 1200 µM, ammonium 20000 µM; kcat fumarate 137.2 /s, L-aspartate 145 /s, L-aspartate 0.676667 /s, L-aspartate 183 /s; evidence: experimental, PMID 1106792, 15193, 10995, 13846, 328054, 363374, 339956, 39611, 6755439, 6357281, 3900976, 3289541, 3142474, 2184840, 8119980, 8958105, 5000448, 4914076, 792395, 4888774, 6088667, 3324966, 8047016, 8049238, 7893648, 9169023, 9230046, 9299522, 15857789, 33012071. Note: The enzyme was initially characterized using E. coli B [PMID 13722004, 5000448, 3893216, 3516219, 2853974, 1897995, 8958076], E. coli W [PMID 4584395, 1021, 240429, 773371, 7011387, 7028124, 7041905, 6396297, 3003513, 3900058, 3910645, 2043125, 9928150, 11006127], and other strains [PMID 13903704, 4208512, 373809, 37496, 16345865, 3050975, 1476390, 8476416]. The amino acid sequences of AspA from E. coli B and E. coli W appear to be 100% identical to that of AspA from E. coli K-12.   Amination of fumarate is activated by the presence of L-aspartate [PMID 8113229]. Only the L-aspartate deamination activity of AspA is stimulated by interaction with the nitrogen regulator GlnB in the presence of ATP and 2-oxoglutarate; the fumarate amination activity of AspA is unaffected [PMID 33012071].

Genes (2): aspC, aspA

Identifier: GLUTDEG-PWY
Synonyms: L-glutamate - L-aspartate pathway; L-aspartate degradation
Pathway class: Glutamate Degradation
Part of: superpathway of L-aspartate and L-asparagine biosynthesis
Linked pathways: L-glutamate -> transport of L-glutamate -> transport of glutamate -> L-glutamate:H+ symporter; fumarate -> TCA cycle I (prokaryotic)
Evidence: experimental

Summary:
The primary pathway for utilization of L-glutamate as a carbon source in Escherichia coli involves transamination with oxaloacetate, yielding L-aspartate and 2-oxoglutarate [PMID 13710926, 4888774]. The reaction is catalyzed by aspartate aminotransferase. The oxaloacetate needed to continue the reaction is regenerated through the TCA cycle I (prokaryotic).

The L-aspartate thus formed is converted to fumarate and ammonia by aspartate ammonia-lyase, also known as aspartase. Fumarate then enters the TCA cycle I (prokaryotic).

Mutants unable to form either of these two enzymes lose the ability to utilize L-glutamate as a carbon source [PMID 4898223].
